Organism: Escherichia coli O8 (strain IAI1)

Sub-pathway: S-methyl-5-thio-alpha-D-ribose 1-phosphate from S-methyl-5'-thioadenosine (hydrolase route)
Step 1 of 2: 5'-methylthioadenosine/S-adenosylhomocysteine nucleosidase, gene mtnN (ECIAI1_0158), UniProt B7M1A0, EC 3.2.2.9
  S-adenosyl-L-homocysteine + H2O = S-(5-deoxy-D-ribos-5-yl)-L-homocysteine + adenine [RHEA:17805]
  S-methyl-5'-thioadenosine + H2O = 5-(methylsulfanyl)-D-ribose + adenine [RHEA:13617]
  5'-deoxyadenosine + H2O => 5-deoxy-D-ribose + adenine [RHEA:29859]
  Function: Catalyzes the irreversible cleavage of the glycosidic bond in both 5'-methylthioadenosine (MTA) and S-adenosylhomocysteine (SAH/AdoHcy) to adenine and the corresponding thioribose, 5'-methylthioribose and S-ribosylhomocysteine, respectively. Also cleaves 5'-deoxyadenosine, a toxic by-product of radical S-adenosylmethionine (SAM) enzymes, into 5-deoxyribose and adenine. Thus, is required for in vivo function of the radical SAM enzymes biotin synthase and lipoic acid synthase, that are inhibited by 5'-deoxyadenosine accumulation.
  Evidence for the pathway: by sequence model

Pathway: L-methionine biosynthesis via salvage pathway (amino-acid biosynthesis) in Escherichia coli O8 (strain IAI1).
